Kinetic measurements of one enzymatic reaction
Rattus norvegicus: nucleoside-diphosphate kinase (EC 2.7.4.6), Nme2 (P19804). Source: Membrane-associated nucleoside diphosphate kinase from rat liver. Purification, characterization, and comparison with cytosolic enzyme (PMID 2832402).
  - forward direction; tissue liver; pH 7.4, 37 °C; concentration(ATP) 0.001 M, Km(ADP) 7.3e-05 M
Rattus norvegicus: nucleoside-diphosphate kinase (EC 2.7.4.6), Nme2 (P19804). Source: Recombinant rat nucleoside diphosphate kinase isoforms (alpha and beta): purification, properties and application to immunological detection of native isoforms in rat tissues (PMID 8142475).
  - forward direction; recombinant; pH 7.4, 37 °C; Km(ADP) 6.6e-05 M, concentration(ATP) 0.001 M, Vmax 0.04417 mol s^-1 g^-1, concentration(ADP) 0 to 0.0001 M
Rattus norvegicus: nucleoside-diphosphate kinase (EC 2.7.4.6), Nme1 (Q05982). Source: Membrane-associated nucleoside diphosphate kinase from rat liver. Purification, characterization, and comparison with cytosolic enzyme (PMID 2832402).
  - forward direction; tissue liver; pH 7.4, 37 °C; concentration(ATP) 0.001 M, Km(ADP) 4.2e-05 M
Rattus norvegicus: nucleoside-diphosphate kinase (EC 2.7.4.6), Nme1 (Q05982). Source: Recombinant rat nucleoside diphosphate kinase isoforms (alpha and beta): purification, properties and application to immunological detection of native isoforms in rat tissues (PMID 8142475).
  - forward direction; recombinant; pH 7.4, 37 °C; concentration(ATP) 0.001 M, Vmax 0.03917 mol s^-1 g^-1, Km(ADP) 8e-05 M, concentration(ADP) 0 to 0.0001 M
Saccharomyces cerevisiae: nucleoside-diphosphate kinase (EC 2.7.4.6).
  - forward direction; rate law Competitive substrate inhibition; pH 8, 30 °C; Ki(ATP) 0.00028 ± 5e-05 M, concentration(unknown compound) 3.2e-06 mg/ml, Km(ATP) 0.00031 ± 1e-05 M, Km(ADP) 5e-05 ± 2e-06 M
  - forward direction; rate law Competitive substrate inhibition; pH 8, 30 °C; concentration(ATP) 2e-05 to 0.0002 M, Ki(ADP) 5.4e-05 ± 1e-05 M, concentration(unknown compound) 3.2e-06 mg/ml, Km(ADP) 5e-05 ± 2e-06 M, concentration(ADP) 1.25e-05 to 5e-05 M, Km(ATP) 0.00031 ± 1e-05 M

Reaction: ATP + ADP <-> ATP + ADP (SABIO-RK)